Organism: Lactobacillus delbrueckii subsp. bulgaricus (strain ATCC 11842 / DSM 20081 / BCRC 10696 / JCM 1002 / NBRC 13953 / NCIMB 11778 / NCTC 12712 / WDCM 00102 / Lb 14)

Member: Thymidylate synthase, gene thyA (Ldb0787), UniProt Q1GAP2, EC 2.1.1.45
  dUMP + (6R)-5,10-methylene-5,6,7,8-tetrahydrofolate = 7,8-dihydrofolate + dTMP [RHEA:12104]
  Location: Cytoplasm
  Function: Catalyzes the reductive methylation of 2'-deoxyuridine-5'-monophosphate (dUMP) to 2'-deoxythymidine-5'-monophosphate (dTMP) while utilizing 5,10-methylenetetrahydrofolate (mTHF) as the methyl donor and reductant in the reaction, yielding dihydrofolate (DHF) as a by-product. This enzymatic reaction provides an intracellular de novo source of dTMP, an essential precursor for DNA biosynthesis.
  Evidence for the pathway: by sequence model

Pathway: dTTP biosynthesis (pyrimidine metabolism) in Lactobacillus delbrueckii subsp. bulgaricus (strain ATCC 11842 / DSM 20081 / BCRC 10696 / JCM 1002 / NBRC 13953 / NCIMB 11778 / NCTC 12712 / WDCM 00102 / Lb 14).
